Reaction: NADH (MNXM10) + benzoate (MNXM217) + O2 (MNXM735438) = Cis-1,2-Dihydroxycyclohexa-3,5-diene-1-carboxylate (MNXM729372) + NAD(+) (MNXM8)
Not balanced or not checked.
Compounds:
- NADH (MNXM10; chebi:57945), C21H27N7O14P2, charge -2, SMILES NC(=O)C1=CN([C@@H]2O[C@H](COP(=O)([O-])OP(=O)([O-])OC[C@H]3O[C@@H](N4C=NC5=C4N=CN=C5N)[C@H](O)[C@@H]3O)[C@@H](O)[C@H]2O)C=CC1
- benzoate (MNXM217; chebi:16150), C7H5O2, charge -1, SMILES O=C([O-])C1=CC=CC=C1
- O2 (MNXM735438; chebi:15379), O2, charge 0, SMILES O=O
- Cis-1,2-Dihydroxycyclohexa-3,5-diene-1-carboxylate (MNXM729372; biggM:bz12diol)
- NAD(+) (MNXM8; chebi:57540), C21H26N7O14P2, charge -1, SMILES NC(=O)C1=CC=C[N+]([C@@H]2O[C@H](COP(=O)([O-])OP(=O)([O-])OC[C@H]3O[C@@H](N4C=NC5=C4N=CN=C5N)[C@H](O)[C@@H]3O)[C@@H](O)[C@H]2O)=C1

The same reaction in each source database:
- BiGG: Nicotinamide adenine dinucleotide + Cis-1,2-Dihydroxycyclohexa-3,5-diene-1-carboxylate = H+ + Nicotinamide adenine dinucleotide - reduced + O2 O2 + Benzoate

Names: Benzoate 1,2-dioxygenase; benzoate 1,2-dioxygenase
EC numbers: 1.14.12.10 (benzoate 1,2-dioxygenase)
Source identifiers: BiGG BZ12DOX
MetaNetX MNXR149781
